# cysteine desulfurase
EC 2.8.1.7
Class: Transferases > Transferring sulfur-containing groups > Sulfurtransferases
Systematic name: L-cysteine:acceptor sulfurtransferase
Also called: IscS; NIFS; NifS; SufS; cysteine desulfurylase

Reaction:
- L-cysteine + acceptor = L-alanine + S-sulfanyl-acceptor (overall reaction)
- (1a) L-cysteine + [enzyme]-cysteine = L-alanine + [enzyme]-S-sulfanylcysteine
- (1b) [enzyme]-S-sulfanylcysteine + acceptor = [enzyme]-cysteine + S-sulfanyl-acceptor

Reactions in KEGG:
- L-Cysteine + [Protein]-L-cysteine <=> L-Alanine + [Protein]-S-sulfanyl-L-cysteine (R11528)
- [Enzyme]-cysteine + L-Cysteine <=> [Enzyme]-S-sulfanylcysteine + L-Alanine (R07460)
- [Enzyme]-S-sulfanylcysteine + [Protein]-L-cysteine <=> [Enzyme]-cysteine + [Protein]-S-sulfanyl-L-cysteine (R11529)

Substrates:
- L-cysteine; acceptor; [enzyme]-cysteine; [enzyme]-S-sulfanylcysteine

Products:
- L-alanine; S-sulfanyl-acceptor; [enzyme]-S-sulfanylcysteine; [enzyme]-cysteine

Pathways:
- Thiamine metabolism (map00730)
- Metabolic pathways (map01100)

Comment:
- A pyridoxal-phosphate protein. The sulfur from free L-cysteine is first transferred to a cysteine residue in the active site, and then passed on to various other acceptors. The enzyme is involved in the biosynthesis of iron-sulfur clusters, thio-nucleosides in tRNA, thiamine, biotin, lipoate and pyranopterin (molybdopterin) [2]. In Azotobacter vinelandii, this sulfur provides the inorganic sulfide required for nitrogenous metallocluster formation [1].

Orthologs:
- cysteine desulfurase (iscS, NFS1, K04487): human NFS1; budding yeast NFS1; Arabidopsis NFS1; E. coli iscS
- cysteine desulfurase / selenocysteine lyase (sufS, K11717): Arabidopsis CPNIFS; E. coli sufS

History:
- EC 2.8.1.7 created 2003, modified 2011

References:
- Zheng L et al. Cysteine desulfurase activity indicates a role for NIFS in metallocluster biosynthesis. Proc Natl Acad Sci U S A 90:2754-8 (1993) PMID:8464885
- Mihara H and Esaki N. Bacterial cysteine desulfurases: their function and mechanisms. Appl Microbiol Biotechnol 60:12-23 (2002) PMID:12382038
- Frazzon J and Dean DR. Formation of iron-sulfur clusters in bacteria: an emerging field in bioinorganic chemistry. Curr Opin Chem Biol 7:166-73 (2003) PMID:12714048
